Relations of Homo sapiens PIK3C2B in Comparative Toxicogenomics Database, through Pathway Commons
Gene-to-gene relations here were derived automatically, often by joining two papers through a shared chemical. They need not mean that one gene acts on the other.

PIK3C2B has its expression controlled by INS [PMID 28628672]; TGFB1 [PMID 30165855].
PIK3C2B is affected by 17beta-estradiol [PMID 30165855]; 2,3,7,8-tetrachlorodibenzodioxine [PMID 26238291, 33387578]; 3-isobutyl-1-methyl-7H-xanthine [PMID 28628672]; CGP 52608 [PMID 28238834]; N(alpha)-methyl-L-tryptophan [PMID 31054353]; afimoxifene [PMID 21233418]; all-trans-retinoic acid [PMID 33167477]; benzo[a]pyrene [PMID 26001963, 26238291]; benzo[a]pyrene diol epoxide I [PMID 19150397]; bisphenol A [PMID 28628672]; chenodeoxycholic acid [PMID 32152650]; cisplatin [PMID 27392435]; clothianidin [PMID 31626844]; copper(II) sulfate [PMID 19549813]; cyclosporin A [PMID 20106945, 25562108, 32152650]; deoxycholic acid [PMID 32152650]; dexamethasone [PMID 25047013, 28628672]; dicrotophos [PMID 28302478]; disodium selenite [PMID 18175754]; doxorubicin [PMID 29803840]; estrogen [PMID 21233418]; fenpyroximate [PMID 33512557]; fonofos [PMID 22847954]; glycochenodeoxycholic acid [PMID 32152650]; glycocholic acid [PMID 32152650].
PIK3C2B is affected by glycodeoxycholic acid [PMID 32152650]; indometacin [PMID 28628672]; menadione [PMID 20044591]; methylmercury chloride [PMID 28001369]; myricetin [PMID 29698783]; nefazodone [PMID 32152650]; parathion [PMID 22847954]; perfluorohexanesulfonic acid [PMID 25812627]; perfluorononanoic acid [PMID 25812627]; perfluorooctane-1-sulfonic acid [PMID 25812627]; perfluorooctanoic acid [PMID 25812627]; pyrimidifen [PMID 33512557]; quercetin [PMID 19207037]; sunitinib [PMID 31533062]; terbufos [PMID 22847954]; valproic acid [PMID 28001369].
PIK3C2B is in a complex with RORA.